Transcription factor: JUND (JunD proto-oncogene, AP-1 transcription factor subunit)
Organism: Homo sapiens
Source: OmniPath curated transcription factor targets (part 1 of 2)

Targets, with the resources that list them (890):
- ABCB4: ENCODE-distal
- ABCC2: ENCODE-proximal
- ABCE1: ENCODE-proximal
- ACAD9: ENCODE-proximal
- ACAP1: ENCODE-distal
- ACSM3: ENCODE-distal
- ACTB: DoRothEA, ENCODE-proximal, ReMap
- ACTG1: ENCODE-proximal
- ADAMTS16: ENCODE-distal
- ADGRL1: ENCODE-proximal
- ADH1B: ENCODE-distal
- ADH6: ENCODE-distal
- ADM: ENCODE-proximal
- ADNP2: ENCODE-proximal
- ADORA1: ENCODE-distal
- AFAP1L2: ENCODE-distal
- AFMID: ENCODE-distal
- AGFG2: ENCODE-distal
- AGR2: ENCODE-distal
- AGR3: ENCODE-distal
- AGT: CollecTRI, ENCODE-distal, ExTRI, NTNU.Curated; PMID 19211927
- AHSG: ENCODE-proximal
- AIF1L: ENCODE-proximal
- AIFM3: ENCODE-distal
- AIG1: ENCODE-distal
- AJUBA (ajuba LIM protein): ENCODE-proximal
- AKR1C1: ENCODE-distal
- AKR1C3: ENCODE-distal
- ALDOA: ENCODE-proximal
- ALDOC: ENCODE-distal
- ALS2: ENCODE-proximal
- ALS2CL: ENCODE-distal
- AMIGO2: ENCODE-proximal
- AMN: ENCODE-distal
- ANAPC10 (anaphase promoting complex subunit 10): ENCODE-proximal
- ANG: ENCODE-distal
- ANKRD1: ENCODE-proximal
- ANKRD30BL: ENCODE-proximal
- ANO3: ENCODE-distal
- ANOS1: ENCODE-distal
- ANXA1: DoRothEA, ENCODE-proximal, JASPAR, ReMap
- ANXA2: DoRothEA, ENCODE-proximal, HOCOMOCO, ReMap
- ANXA3: DoRothEA, ENCODE-distal, ReMap
- AOC3: ENCODE-distal
- AOPEP: ENCODE-proximal
- AP2B1: ENCODE-proximal
- APOB: ENCODE-proximal
- APOBR (apolipoprotein B receptor): ENCODE-distal
- APOH: ENCODE-distal, ENCODE-proximal
- APOL4: ENCODE-distal
- APOM: ENCODE-proximal
- APP: ENCODE-distal
- APTX: ENCODE-proximal
- ARG2: ENCODE-proximal
- ARHGAP27: ENCODE-distal
- ARHGDIA (Rho GDP dissociation inhibitor alpha): ENCODE-proximal
- ARHGEF10L: DoRothEA, ENCODE-distal, ReMap
- ARID1A: DoRothEA, ENCODE-proximal, HOCOMOCO, JASPAR, ReMap
- ARIH1: ENCODE-proximal
- ARL14: ENCODE-proximal
- ARL4A: ENCODE-distal
- ARPC1A: ENCODE-distal
- ARRB2 (arrestin beta 2): ENCODE-distal
- ASH2L: ENCODE-distal
- ASL: ENCODE-distal
- ASPSCR1: ENCODE-distal
- ATF4: ENCODE-proximal
- ATG5: ENCODE-proximal
- ATP5MC1: ENCODE-proximal
- ATP8B1: DoRothEA, ENCODE-distal, ReMap
- ATP9B: ENCODE-proximal
- ATXN1: DoRothEA, ENCODE-proximal, ReMap
- AURKB: ENCODE-distal
- AZGP1: ENCODE-distal
- BCAR1: ENCODE-proximal
- BCL2L2: ENCODE-proximal
- BCL6: CollecTRI, DoRothEA, TRRUST; PMID 18071306, 22493372
- BCR: DoRothEA, ENCODE-proximal, JASPAR, ReMap
- BIN2: ENCODE-distal
- BIRC2: ENCODE-proximal
- BLK: ENCODE-proximal
- BNIP3L: ENCODE-distal
- BPIFB2 (BPI fold containing family B member 2): ENCODE-distal
- BRCA1: ENCODE-distal
- BRD2: ENCODE-proximal
- BRIX1: ENCODE-proximal
- C11orf86: ENCODE-proximal
- C12orf57: ENCODE-proximal
- C16orf54: ENCODE-distal
- C2CD4B: ENCODE-distal
- C6orf47: ENCODE-proximal
- CA5A: ENCODE-distal
- CACNA1E: ENCODE-distal
- CAPG: ENCODE-distal
- CAPS2: ENCODE-proximal
- CARD6: ENCODE-distal
- CARD8: ENCODE-distal
- CARHSP1: ENCODE-proximal
- CARS1: ENCODE-distal
- CASZ1: DoRothEA, ENCODE-proximal, ReMap
- CBX5: ENCODE-distal
- CCDC116: ENCODE-proximal
- CCL20: ENCODE-proximal
- CCL22: ENCODE-distal
- CCL3: ENCODE-distal
- CCL3L3: ENCODE-distal
- CCL4: ENCODE-distal
- CCL4L2: ENCODE-distal
- CCL5: CollecTRI, CytReg, DoRothEA, DoRothEA-A, ENCODE-distal, ExTRI, HTRI, HTRIdb, TRRUST; PMID 10760799, 19828633
- CCN1: ENCODE-proximal
- CCN2: ENCODE-proximal
- CCNB1IP1: ENCODE-proximal
- CCND1: CollecTRI, DoRothEA, ExTRI, TRRUST; PMID 18174238, 20220142
- CCR4: CollecTRI, DoRothEA, ExTRI, IntAct, TRRUST; PMID 18071306, 22493372
- CCR7: ENCODE-distal
- CD19: ENCODE-distal
- CD274: ENCODE-proximal
- CD34: ENCODE-distal
- CD37: ENCODE-distal
- CD40LG: CollecTRI, DoRothEA, DoRothEA-A, HTRI, HTRIdb, TRRUST; PMID 11160303
- CD55: DoRothEA, ENCODE-proximal, ReMap
- CD59: ENCODE-proximal
- CD68 (CD68 molecule): ENCODE-proximal
- CD7: ENCODE-distal
- CD70: ENCODE-distal
- CD79A: ENCODE-distal
- CD79B: ENCODE-distal
- CDC5L: ENCODE-proximal
- CDH11 (cadherin 11): ENCODE-distal
- CDH15: ENCODE-distal
- CDKN1A: CollecTRI, DoRothEA, ExTRI, NTNU.Curated, TRRUST; PMID 10506225, 12198703
- CEACAM1: ENCODE-distal
- CEACAM21: ENCODE-distal
- CEBPB: ENCODE-proximal
- CEMIP: ENCODE-distal
- CENPU: ENCODE-proximal
- CHI3L1 (chitinase 3 like 1): ENCODE-distal
- CHL1: ENCODE-distal
- CHMP3: ENCODE-proximal
- CHRNG: ENCODE-distal
- CIRBP: DoRothEA, ENCODE-proximal, ReMap
- CIRBP-AS1: ENCODE-proximal
- CITED1: ENCODE-distal
- CKM: ENCODE-distal
- CLASP2: ENCODE-distal
- CLDN6: ENCODE-proximal
- CLDN9: ENCODE-proximal
- CLEC17A: ENCODE-distal
- CLIC1: ENCODE-proximal
- CLIP4: ENCODE-proximal
- CLNK (cytokine dependent hematopoietic cell linker): ENCODE-distal
- CLTB: ENCODE-proximal
- CLTC: ENCODE-distal
- CLU: CollecTRI, DoRothEA, DoRothEA-A, ENCODE-proximal, HTRI, HTRIdb, TRRUST; PMID 10406964
- CMSS1 (cms1 ribosomal small subunit homolog): ENCODE-proximal
- CNDP2: ENCODE-proximal
- CNTROB: ENCODE-proximal
- COG1 (component of oligomeric golgi complex 1): ENCODE-proximal
- COL4A2 (collagen type IV alpha 2 chain): ENCODE-distal
- CORO1A: ENCODE-distal
- CPB2: ENCODE-distal
- CPED1: ENCODE-distal
- CPN2: ENCODE-distal
- CPVL: ENCODE-distal
- CRYBG1: ENCODE-distal
- CSAG1: ENCODE-distal
- CSF2: ENCODE-distal
- CSNK1D: ENCODE-proximal
- CSTA: CollecTRI, DoRothEA, DoRothEA-A, HTRI, HTRIdb, TRRUST; PMID 9651321
- CSTF3: ENCODE-proximal
- CTAG2: ENCODE-distal
- CTCFL: ENCODE-distal
- CTDSP1: ENCODE-proximal
- CTNNA1: DoRothEA, ENCODE-distal, ENCODE-proximal, HOCOMOCO, ReMap
- CTSH: ENCODE-distal
- CTTNBP2NL: ENCODE-proximal
- CTU2 (cytosolic thiouridylase subunit 2): ENCODE-proximal
- CXADR: ENCODE-distal
- CXCL16: ENCODE-distal
- CXCR3: ENCODE-distal
- CXCR4: ENCODE-distal
- CYCS: ENCODE-proximal
- CYP7B1: ENCODE-distal
- DAB2: ENCODE-distal
- DAGLB: ENCODE-proximal
- DANCR: ENCODE-proximal
- DCAF11: ENCODE-proximal
- DDAH2 (DDAH family member 2, ADMA-independent): ENCODE-proximal
- DDX10: ENCODE-proximal
- DENND1A: DoRothEA, ENCODE-proximal, ReMap
- DENND1C: ENCODE-distal
- DEPDC4: ENCODE-proximal
- DEPP1: ENCODE-proximal
- DEUP1: ENCODE-distal
- DHRS1: ENCODE-proximal
- DHRS2: ENCODE-proximal
- DKK1: ENCODE-proximal
- DLK1: ENCODE-distal
- DMBT1 (deleted in malignant brain tumors 1): ENCODE-distal
- DMPK: ENCODE-distal
- DNAH14: ENCODE-distal
- DNAJB4: CollecTRI, DoRothEA, HTRI, HTRIdb; PMID 17510411
- DNAJC21 (DnaJ heat shock protein family (Hsp40) member C21): ENCODE-proximal
- DNAJC27: ENCODE-proximal
- DNAJC30 (DnaJ heat shock protein family (Hsp40) member C30): ENCODE-distal
- DPEP1: ENCODE-distal
- DSCR4 (Down syndrome critical region 4): ENCODE-distal
- DSCR8: ENCODE-distal
- DTHD1: ENCODE-proximal
- DUSP1: ENCODE-proximal
- DUSP22: ENCODE-proximal
- DUSP9 (dual specificity phosphatase 9): ENCODE-distal
- DXO: ENCODE-proximal
- DYNC1H1: ENCODE-distal
- DYNLL2 (dynein light chain LC8-type 2): ENCODE-distal
- E2F6: ENCODE-proximal
- EAF2: ENCODE-distal
- EBI3: ENCODE-distal
- ECD: ENCODE-distal
- ECE1: DoRothEA, ENCODE-distal, ReMap
- EDN1: ENCODE-distal
- EEF1A1: ENCODE-proximal
- EFNA1 (ephrin A1): ENCODE-proximal
- EGR1: ENCODE-proximal
- EIF3B: ENCODE-distal
- EIF4A1: ENCODE-proximal
- ELOVL2: ENCODE-distal
- EMC9: ENCODE-proximal
- EML4: ENCODE-distal
- ENPP2: ENCODE-distal
- ENSA: ENCODE-proximal
- EPB41L2: ENCODE-distal
- EPCAM: ENCODE-proximal
- EPCIP-AS1: ENCODE-proximal
- EPO: ENCODE-distal
- EPS15: ENCODE-proximal
- EPS8: DoRothEA, ENCODE-distal, ReMap
- ERBB2 (erb-b2 receptor tyrosine kinase 2): CollecTRI, DoRothEA, TRRUST; PMID 10698518
- ERBB3: ENCODE-distal
- ESS2: ENCODE-proximal
- ESYT1: ENCODE-distal, ENCODE-proximal
- ESYT2: ENCODE-proximal
- ETFB: ENCODE-distal
- ETV4: ENCODE-distal, ENCODE-proximal
- EVI2B: ENCODE-proximal
- EZH2: ENCODE-distal
- F3: CollecTRI, DoRothEA, ExTRI, GEREDB, HOCOMOCO, JASPAR, NTNU.Curated, TRRUST; PMID 11057875, 19276240, 7547979
- FABP1: ENCODE-distal
- FABP3: ENCODE-distal
- FABP5P3: ENCODE-proximal
- FADS3: ENCODE-distal
- FAM174C: ENCODE-proximal
- FAM177A1: ENCODE-proximal
- FAM43A: ENCODE-distal
- FANCA (FA complementation group A): ENCODE-distal
- FANK1: ENCODE-proximal
- FAXDC2 (fatty acid hydroxylase domain containing 2): ENCODE-distal
- FBXO31: ENCODE-proximal
- FBXO33: ENCODE-proximal
- FDFT1: ENCODE-distal
- FGFBP1: CollecTRI, DoRothEA, ExTRI, NTNU.Curated, TRRUST; PMID 10753873
- FGFR3: ENCODE-distal
- FGL1: ENCODE-distal
- FIBCD1 (fibrinogen C domain containing 1): ENCODE-proximal
- FLOT1: ENCODE-proximal
- FN1: ENCODE-distal
- FNBP1: ENCODE-distal
- FOS: ENCODE-proximal
- FOSL1: CollecTRI, DoRothEA, DoRothEA-A, ExTRI, FANTOM4, SIGNOR, TRRUST; PMID 13679379, 23319049
- FOSL2: ENCODE-proximal
- FOXA2: ENCODE-distal
- FOXF1: ENCODE-distal
- FOXO3: DoRothEA, ENCODE-proximal, ReMap
- FTL: ENCODE-proximal
- FUT6: ENCODE-distal
- FUT8: ENCODE-distal
- FXYD1: ENCODE-distal
- FYB1: ENCODE-distal
- FZD2: ENCODE-distal
- G6PC1: ENCODE-distal, ENCODE-proximal
- GADD45A (growth arrest and DNA damage inducible alpha): CollecTRI, DoRothEA, DoRothEA-A, ExTRI, HTRI, HTRIdb, ReMap, TRRUST; PMID 17084916, 21734453
- GAGE1: ENCODE-distal
- GAGE12F: ENCODE-distal
- GAGE2C: ENCODE-distal
- GAGE2D (G antigen 2D): ENCODE-distal
- GAGE4 (G antigen 4): ENCODE-distal
- GAPDH: ENCODE-proximal
- GAST: CollecTRI, DoRothEA, ExTRI, TRRUST; PMID 21852362
- GATA1: ENCODE-distal
- GBA1: ENCODE-proximal
- GBP4 (guanylate binding protein 4): ENCODE-distal
- GCLC: CollecTRI, DoRothEA, ENCODE-distal, TRRUST; PMID 16054171
- GCLM: CollecTRI, DoRothEA, HTRI, HTRIdb; PMID 10441483
- GCSAM: ENCODE-proximal
- GDF15: ENCODE-proximal
- GFM2: ENCODE-distal
- GJA4: ENCODE-distal
- GLTPD2: ENCODE-distal
- GLYCTK: ENCODE-proximal
- GMPR2: ENCODE-proximal
- GMPS (guanosine monophosphate synthase): ENCODE-distal
- GNA15 (G protein subunit alpha 15): ENCODE-distal
- GNAZ: ENCODE-proximal
- GNPDA2: ENCODE-distal
- GOLM2: ENCODE-proximal
- GOLPH3L: ENCODE-distal
- GPCPD1: ENCODE-distal
- GPR132: ENCODE-distal
- GPR15: ENCODE-proximal
- GPR18: ENCODE-distal
- GPR183: ENCODE-distal
- GPR55: ENCODE-distal
- GPR65: ENCODE-distal
- GPRC5A (G protein-coupled receptor class C group 5 member A): ENCODE-proximal
- GPRC5C: ENCODE-distal
- GPX2: ENCODE-distal
- GRIA1 (glutamate ionotropic receptor AMPA type subunit 1): ENCODE-distal
- GSDMB: ENCODE-distal
- GSPT1: ENCODE-proximal
- GTF2H1: ENCODE-proximal
- GTF3C1: ENCODE-proximal
- GTPBP2: ENCODE-distal
- GTSF1: ENCODE-distal
- H1-1 (H1.1 linker histone, cluster member): ENCODE-distal
- H1-2: ENCODE-proximal
- H1-3: ENCODE-distal, ENCODE-proximal
- H1-4: ENCODE-proximal
- H1-5: ENCODE-proximal
- H1-6: ENCODE-distal
- H2AC1: ENCODE-distal
- H2AC12: ENCODE-proximal
- H2AC14: ENCODE-proximal
- H2AC17: ENCODE-proximal
- H2AC20: ENCODE-proximal
- H2AC21: ENCODE-proximal
- H2AC6: ENCODE-distal
- H2AC7: ENCODE-proximal
- H2AC8 (H2A clustered histone 8): ENCODE-distal, ENCODE-proximal
- H2BC12: ENCODE-proximal
- H2BC14: ENCODE-proximal
- H2BC17: ENCODE-proximal
- H2BC18: ENCODE-distal
- H2BC21: ENCODE-distal, ENCODE-proximal
- H2BC5: ENCODE-distal, ENCODE-proximal
- H2BC6: ENCODE-distal, ENCODE-proximal
- H3-3B: ENCODE-proximal
- H3C3: ENCODE-distal, ENCODE-proximal
- H4C9: ENCODE-distal, ENCODE-proximal
- HAMP: ENCODE-distal
- HAUS5: ENCODE-proximal
- HCFC1: ENCODE-distal
- HCFC1R1: ENCODE-proximal
- HCLS1: ENCODE-distal
- HECW2: DoRothEA, ENCODE-distal, ReMap
- HERC5: ENCODE-distal
- HES4: ENCODE-proximal
- HLF: ENCODE-distal
- HMGA1: ENCODE-proximal
- HMSD: ENCODE-distal
- HNF4A: ENCODE-proximal
- HNMT: ENCODE-distal
- HNRNPA0: ENCODE-proximal
- HNRNPA3 (heterogeneous nuclear ribonucleoprotein A3): ENCODE-distal
- HNRNPR: ENCODE-distal
- HOXB9: ENCODE-distal
- HOXD1: ENCODE-distal
- HPN (hepsin): ENCODE-distal
- HPS5: ENCODE-proximal
- HSH2D: ENCODE-distal
- HSP90AB1: ENCODE-proximal
- HSPA5: ENCODE-proximal
- HTRA1 (HtrA serine peptidase 1): ENCODE-distal
- HVCN1: ENCODE-distal
- ICAM3: ENCODE-distal
- ICAM4 (intercellular adhesion molecule 4 (Landsteiner-Wiener blood group)): ENCODE-distal
- ICAM5: ENCODE-distal
- ID1: DoRothEA, ENCODE-proximal, ReMap
- IER2: ENCODE-proximal
- IER3: ENCODE-proximal
- IFT20: ENCODE-proximal
- IFT57: ENCODE-proximal
- IGF2: ENCODE-proximal
- IGFBP1: ENCODE-distal, ENCODE-proximal
- IKZF3: ENCODE-distal, ENCODE-proximal
- IL1RN: ENCODE-distal
- IL20RB: ENCODE-distal
- IL24: ENCODE-proximal
- IL2RG: ENCODE-distal
- IL3: CollecTRI, CytReg, DoRothEA, RegNetwork, TRED, TRRUST; PMID 8228815, 8704203
- IL40: ENCODE-distal
- IL5: CollecTRI, CytReg, DoRothEA, ExTRI, TRRUST; PMID 10491186, 8120390
- IL6: CollecTRI, CytReg, DoRothEA, ExTRI, GEREDB, KEGG, TRRUST; PMID 10037779, 11337499, 11886848, 12727841, 24676671
- IL7: ENCODE-distal
- ING4: ENCODE-proximal
- INO80C: ENCODE-proximal
- INSIG2: ENCODE-distal
- IPCEF1: ENCODE-proximal
- IPO4: ENCODE-proximal
- IQCN: ENCODE-proximal
- IRAG2: ENCODE-distal
- IRF2BP2: ENCODE-proximal
- IRF4: ENCODE-distal
- IRF8: ENCODE-distal
- ISLR: ENCODE-distal
- ISM2: ENCODE-distal
- ITGA5: ENCODE-distal
- ITGAL: ENCODE-distal
- ITGAV (integrin subunit alpha V): CollecTRI, DoRothEA, JASPAR, TRRUST; PMID 23319049
- ITGAX: CollecTRI, ENCODE-distal, ExTRI, GEREDB, NTNU.Curated; PMID 12576324, 22990073
- ITGB1BP1: ENCODE-distal
- ITGB3 (integrin subunit beta 3): CollecTRI, DoRothEA, KEGG, TRRUST; PMID 23319049
- ITIH2: ENCODE-distal
- ITPR1: DoRothEA, ENCODE-distal, ReMap
- ITPRID2: ENCODE-distal
- IVL (involucrin): CollecTRI, DoRothEA, DoRothEA-A, ExTRI, GEREDB, HTRI, HTRIdb, NTNU.Curated, TRRUST; PMID 10816578, 11254751, 17205062, 17882273, 7759510
- JOSD1: ENCODE-proximal
- JUND: CollecTRI, DoRothEA, ENCODE-proximal, ExTRI, FANTOM4, GOA; PMID 10347197, 10523647, 12198703, 21640331, 22174410, 8922393, 9602173, 9739985
- KANSL3: ENCODE-proximal
- KAT6A: ENCODE-proximal
- KATNB1 (katanin regulatory subunit B1): ENCODE-proximal
- KATNIP: ENCODE-proximal
- KCNJ4: ENCODE-proximal
- KCTD20: ENCODE-proximal
- KDM5B: ENCODE-distal
- KHNYN: ENCODE-proximal
- KIAA0930: ENCODE-distal
- KICS2: ENCODE-proximal
- KLF1 (KLF transcription factor 1): ENCODE-distal
- KLK8: ENCODE-distal
- KPNB1 (karyopherin subunit beta 1): ENCODE-distal
- KRT80: ENCODE-proximal
- KYAT1: ENCODE-proximal
- LAD1: ENCODE-distal
- LARP7: ENCODE-proximal
- LAT: ENCODE-distal
- LBH: ENCODE-distal
- LDLR: DoRothEA, ENCODE-proximal, ReMap
- LEAP2: ENCODE-distal
- LGALS7B: ENCODE-distal
